Transcription factor: Nfe2l2 (nuclear factor, erythroid derived 2, like 2)
Organism: Mus musculus
Source: TRRUST v2
Content: regulatory links found by sentence-based text mining and checked by hand

Activated targets (28):
- Txnrd1 (thioredoxin reductase 1): PMID 18445702
- Calcoco2 (calcium binding and coiled-coil domain 2): PMID 24667209
- Bcl2 (B cell leukemia/lymphoma 2): PMID 22275372
- Fmo3 (flavin containing monooxygenase 3): PMID 25193093
- Cebpb (CCAAT/enhancer binding protein beta): PMID 22138520
- Mt1 (metallothionein 1): PMID 18445702
- Sult1e1 (sulfotransferase family 1E, member 1): PMID 25922074
- Prdx1 (peroxiredoxin 1): PMID 14752028, 17234762
- Keap1 (kelch-like ECH-associated protein 1): PMID 20173742, 15581590, 20421418
- Il10 (interleukin 10): PMID 21454555
- Cd36 (CD36 molecule): PMID 18514070, 18585365
- Areg (amphiregulin): PMID 24921206
- Gsta1 (glutathione S-transferase, alpha 1 (Ya)): PMID 19474220
- Nqo1 (NAD(P)H dehydrogenase, quinone 1): PMID 16785233, 18474683, 19474220, 21097520, 25107906, 17278884
- Gsta2 (glutathione S-transferase, alpha 2 (Yc2)): PMID 15870285
- Mdm2 (MDM2 proto-oncogene): PMID 21211512
- Hmox1 (heme oxygenase 1): PMID 12441344, 14752028, 19454702, 20074672, 20402460, 22226832, 23036869, 23045680, 23209658, 23566812, 23933405, 24219867 and 14 more
- Pparg (peroxisome proliferator activated receptor gamma): PMID 24039005, 20089859, 20224069
- Cox17 (cytochrome c oxidase assembly protein 17, copper chaperone): PMID 11997103
- Gclc (glutamate-cysteine ligase, catalytic subunit): PMID 18445702
- Ptgds (prostaglandin D2 synthase (brain)): PMID 24029383
- Slc7a11 (solute carrier family 7 (cationic amino acid transporter, y+ system), member 11): PMID 12235164
- Sqstm1 (sequestosome 1): PMID 14752028
- Scarb1 (scavenger receptor class B, member 1): PMID 14752028
- Srxn1 (sulfiredoxin 1 homolog (S. cerevisiae)): PMID 18445702, 18761713, 19027064, 20826812, 21466852
- Cyp2a5 (cytochrome P450, family 2, subfamily a, polypeptide 5): PMID 17303623, 20402460, 20887713, 22859313, 22497566
- Fas (Fas cell surface death receptor): PMID 15086909
- Ugt1a6a (UDP glucuronosyltransferase 1 family, polypeptide A6A): PMID 19474220

Repressed targets (9):
- Bglap3 (bone gamma-carboxyglutamate protein 3): PMID 24521946
- Fos (Fos proto-oncogene, AP-1 transcription factor subunit): PMID 24521946
- Nfatc1 (nuclear factor of activated T cells, cytoplasmic, calcineurin dependent 1): PMID 24521946
- Nfkb1 (nuclear factor of kappa light polypeptide gene enhancer in B cells 1, p105): PMID 24521946
- Runx2 (runt related transcription factor 2): PMID 24521946
- Sp7 (Sp7 transcription factor 7): PMID 24521946
- Tgfb1 (transforming growth factor, beta 1): PMID 20103708
- Tnfsf11 (tumor necrosis factor (ligand) superfamily, member 11): PMID 23085426
- Txnip (thioredoxin interacting protein): PMID 22869588

Targets reported both ways (1):
- Slc40a1 (solute carrier family 40 (iron-regulated transporter), member 1): PMID 21303654

Targets, direction not stated (15):
- Abcc2 (ATP-binding cassette, sub-family C member 2): PMID 17668877
- Abcc3 (ATP-binding cassette, sub-family C member 3): PMID 17668877
- Abcc4 (ATP-binding cassette, sub-family C member 4): PMID 17668877, 20395535
- Akr1b1 (aldo-keto reductase family 1 member B): PMID 15655294
- Bglap (bone gamma carboxyglutamate protein): PMID 16613847
- Cdkn2c (cyclin dependent kinase inhibitor 2C): PMID 22504641
- Il1rn (interleukin 1 receptor antagonist): PMID 21454555
- Krt16 (keratin 16): PMID 20926689
- Mcm7 (minichromosome maintenance complex component 7): PMID 22739985
- Mgst1 (microsomal glutathione S-transferase 1): PMID 21216258
- Mir106b (microRNA 106b): PMID 22739985
- Nfe2l2 (nuclear factor, erythroid derived 2, like 2): PMID 23676441
- Prdx2 (peroxiredoxin 2): PMID 20978343
- Sdha (succinate dehydrogenase complex, subunit A, flavoprotein (Fp)): PMID 9492280
- Sod2 (superoxide dismutase 2, mitochondrial): PMID 24253037
